Possible Homo sapiens genes, matched automatically to the figure's text: BAP1, USP7, USP10, USP14, USP15, USP25, UCHL5, SLC7A11, GPX4, USP11, KEAP1, CUL3, RBX1, USP35, ACSL4, LPCAT3, TF, TERC, NCOA4

Caption: The relationship between ferroptosis regulators and DUBs. Schematic overview of DUBs involved in the process of ferroptosis by regulating multiple signal pathways, including system xc--GSH-GPX4 pathway, lipid metabolism pathways and iron metabolism pathway. Moreover, PdPT, a pan-DUB inhibitor, could decrease GPX4 expression through inhibiting various DUBs.
Paper: Targeting Ferroptosis by Ubiquitin System Enzymes: A Potential Therapeutic Strategy in Cancer. Yu Meng, et al. Int J Biol Sci. 2022;18(14):5475-5488. PMC9461661, F4
Pathway figure: Targeting Ferroptosis by Ubiquitin System Enzymes: A Potential Therapeutic Strategy in Cancer
